# dipicolinate synthase subunit A
KEGG ortholog K06410
Symbol: spoVFA

Functional classification
- KEGG Orthology (KO) > Not Included in Pathway or Brite > Unclassified: signaling and cellular processes > Cell growth

Genes in model organisms
- Bacillus subtilis subsp. subtilis 168: spoVFA

Cross-references
- GO: 0016737

References
- Daniel RA and Errington J. Cloning, DNA sequence, functional analysis and transcriptional regulation of the genes encoding dipicolinic acid synthetase required for sporulation in Bacillus subtilis. J Mol Biol 232:468-83 (1993) PMID:8345520
